Reaction: feruloyl-CoA hydro-lyase/vanillin-lyase (acetyl-CoA-forming)
KEGG reaction R05773

Equation:
4-Hydroxy-3-methoxyphenyl-beta-hydroxypropanoyl-CoA <=> 4-Hydroxy-3-methoxy-benzaldehyde + Acetyl-CoA

Compounds:
* Acetyl-CoA (C00024, C23H38N7O17P3S)
* 4-Hydroxy-3-methoxy-benzaldehyde (C00755, C8H8O3)
* 4-Hydroxy-3-methoxyphenyl-beta-hydroxypropanoyl-CoA (C07303, C31H46N7O20P3S)

Substrate-product pairs:
* Acetyl-CoA / 4-Hydroxy-3-methoxyphenyl-beta-hydroxypropanoyl-CoA (RC00307)
* 4-Hydroxy-3-methoxy-benzaldehyde / 4-Hydroxy-3-methoxyphenyl-beta-hydroxypropanoyl-CoA (RC01468)

Pathways:
* Biosynthesis of various alkaloids (map00996)
* Metabolic pathways (map01100)
* Biosynthesis of secondary metabolites (map01110)

Enzymes:
* 4.2.1.102 Transferred to (EC 4.1.2.61)

Orthologs:
* feruloyl-CoA hydratase/lyase (ferB, K18383)

Comment:
* the second step of two-step reaction (see R12566, R05772+R05773)

Cross-references:
* RHEA: 18728
